mmp14b (ZFIN:ZDB-GENE-030901-2)
GO-CAM causal activity model. Organism: Danio rerio.

Annotated activities:
- mmp14b has metallopeptidase activity [author statement without traceable support: PMID 12853038]
- mmp14b acts causally upstream of or within cartilage development [mutant phenotype: PMID 12853038]
- mmp14b acts causally upstream of or within cell migration involved in gastrulation [genetic interaction: PMID 18423448]
- mmp14b acts causally upstream of or within convergent extension involved in gastrulation [mutant phenotype: PMID 18423448]
- mmp14b acts causally upstream of or within establishment of cell polarity [genetic interaction: PMID 18423448]
- mmp14b acts causally upstream of or within convergent extension [genetic interaction: PMID 20837484]
- mmp14b acts causally upstream of or within anterior/posterior axis specification [mutant phenotype: PMID 12853038]
- mmp14b has zinc ion binding [sequence similarity: PMID 12853038]